TYK2 (tyrosine kinase 2)
Signalling relations curated in SPIKE. Organism: Homo sapiens.

Member of: JAK (family)
Upstream: IL10R activates (+) TYK2 by phosphorylation [Zhou 2001, PMID 11591769]
Upstream: IFNR - Type I activates (+) TYK2 by physical interaction [Decker 2005, PMID 16110316]
Upstream: TYK2 activates (+) TYK2 by phosphorylation [Yeh 2000, PMID 10908660]
Downstream: TYK2 activates (+) TYK2 by phosphorylation [Yeh 2000, PMID 10908660]
Downstream: TYK2 activates (+) STAT1 by phosphorylation [Pelicano 1999, PMID 10435617]
Interacts with: IL13RA1 (IP) [PMID 16189514]; VAV1 (IP) [PMID 16189514]; PTPN6 (IP) [PMID 16189514]; RACK1 (IP) [PMID 16189514]; FYN (IP) [PMID 16713569]; PTPN1 (IP) [PMID 11694501, 16189514]; STAM2 (IP) [PMID 16713569]; PRKCA (IP) [PMID 17290288]; IFNAR1 (IP) [PMID 10523853, 16189514]